Pathway figure: A CAR-T-cell killing a tumor cell
Paper: Limitations of CAR-T-Cell Therapy in Hematologic Malignancies: Focusing on Antigen Escape and T-Cell Dysfunction. Yanyu Lin, et al. Int J Mol Sci. 2025 Oct;26(19). PMC12525254, F2
Candidate Homo sapiens genes, from OCR of the figure and alias matching: CD5, CD6, CD4, CD7, CD28, SCFV, ZAP70, FAS

Caption: Mechanism of a CAR-T-cell killing a tumor cell. T cells mediate cytolytic effector functions predominantly by either exocytosis of cytotoxic granules containing perforin and granzymes or apoptosis induced by the engagement with tumor necrosis factor (TNF) family ligands and their respective receptor, such as Fas/FasL. Typically, tumor antigens are categorized into tumor-associated antigens (TAAs); once TAAs are identified by scFv, CAR-T cells are activated and transmit activation signals to the intracellular domain. The CD28 co-stimulatory region can rapidly activate CAR-T cells, which resulted in rapidly elevating cytokine levels and may lead to early-onset CRS. 4-1BB CARs can activate non-canonical nuclear factor-κB (NF-κB) signaling after ligand engagement, thus affecting the viability, expansion, and cytotoxicity. Moreover, 4-1BB signaling directly upregulate Fas/FasL-dependent apoptosis of T cells via NF-κB. Phosphorylation of the ITAMs in CD3ζ will initiate signal transduction via the tyrosine kinase ζ-related protein of 70 kDa (ZAP70), resulting in activated T-cell responses, such as proliferation and cytokines release. Secretion of granzymes and perforins by CAR-T cells can inhibit tumor progression. Perforin induces pore formation on the target cell membrane, facilitating the access of pro-apoptotic granzymes; granzymes can induce caspase dependent and independent apoptosis. Meanwhile, cancer-cell apoptosis will be induced by activating the apoptosis signaling pathway, including activation of the FAS-associated death domain protein. The Fas/FasL pathway results in the activation of caspase 8; the activated caspase 8 then is responsible for the processing and maturation of caspase 3, which further mediates the apoptosis program
